Targets of ASG1
Saccharomyces cerevisiae S288C, Saccharomyces Genome Database

Regulator gene: YIL130W, Asg1p

Activated targets (1):
- FLO11 (YIR019C), Flo11p: Northern assay
